New schematic representation of the last steps of the OTA biosynthetic pathway as proposed in this work
New Insight into the Ochratoxin A Biosynthetic Pathway through Deletion of a Nonribosomal Peptide Synthetase Gene in Aspergillus carbonarius. Antonia Gallo, et al. Appl Environ Microbiol. 2012 Dec;78(23):8208-8218. PMC3497364, F6

Automatic matches of the figure's words to Homo sapiens gene names (unchecked): C1R, C1S, C1QC, C1QB, C1QA
